Lung fibrosis
Organism: Homo sapiens. WikiPathways WP3624.
Classified as: respiratory system disease pathway; pulmonary fibrosis; carbon nanotube response pathway

Lung fibrosis pathway linked to events (molecular initiating event, key events and associative events) in a putative Adverse Outcome Pathway for lung fibrosis.


Proteins on this pathway have targeted assays available via the CPTAC Assay Portal.

How the pathway is wired (the order is not curated; it follows the arrows of the diagram):
1. Fibroblast proliferation, resistance to apoptosis, differentiation into myofibroblasts, collagen production is linked to Epithelial injury and apoptosis: disturbed interaction with mesenchymal cells, epithelial-mesenchymal transition (promoted by ([Oxidative Stress], [Inflammation], [Coagulation disturbances]))
2. Fibroblast proliferation, resistance to apoptosis, differentiation into myofibroblasts, collagen production is linked to ROS production
3. Fibroblast proliferation, resistance to apoptosis, differentiation into myofibroblasts, collagen production is linked to [p38 MAPK]
4. Epithelial injury and apoptosis: disturbed interaction with mesenchymal cells, epithelial-mesenchymal transition is linked to [MAPK signaling]
5. Epithelial injury and apoptosis: disturbed interaction with mesenchymal cells, epithelial-mesenchymal transition is linked to [NF-KB]
6. Epithelial injury and apoptosis: disturbed interaction with mesenchymal cells, epithelial-mesenchymal transition is linked to [Inflammasome activation]
7. [NF-KB] -> [MAPK signaling]
8. [Inflammasome activation] is linked to IL1B
9. IL1B is linked to TGFB1
10. IL1B is linked to PDGFB
11. IL1B is linked to CMA1
12. IL1B -| AE3 ([Collagen producton]) (PMID 22824096)
13. TGFB1 is linked to KE3 ([Matrix metalloproteinases], TIMP1, MMP9, MMP2)
14. TGFB1 is linked to (CTGF (CCN2), TGFA)
15. TGFB1 is linked to SMAD7
16. TGFB1 is linked to CCL3
17. SMAD7 is linked to TGFA
18. SMAD7 is linked to MT2A
19. SMAD7 -> AE3 ([Collagen producton])
20. TGFA is linked to (GREM1, ATP11A)
21. MT2A is linked to ([Stress fibre assembly], ELN)
22. AE3 ([Collagen producton]) -> Excess deposition and/or reduced turnover of extracellular matrix (ECM); KE5
23. Excess deposition and/or reduced turnover of extracellular matrix (ECM); KE5 -> Pulmonary fibrosis; AO
24. PDGFB is linked to PARN
25. PDGFB is linked to PDGFA
26. PDGFB is linked to CCL4
27. PARN is linked to (SFTPA2, SFTPA1, SFTPC)
28. ROS production -> KE4 ([p38 MAPK])
29. [p38 MAPK] is linked to TGFB1
30. Macrophage-related oxidative stress and inflammasome activation is linked to ROS production
31. Macrophage-related oxidative stress and inflammasome activation is linked to [Inflammasome activation]
32. Macrophage-related oxidative stress and inflammasome activation is linked to [NF-KB]
33. Macrophage-related oxidative stress and inflammasome activation is linked to [NADPH oxidase]
34. ROS production -> [Inflammasome activation]
35. [NF-KB] -> TNF
36. TNF is linked to TGFB1
37. [NADPH oxidase] -> ROS production
38. CEBPB is linked to KE1/KE3 ([Cytokines and inflammatory response], CXCL2, IL6, CSF3, IL13, PDGFA, IL5, IL12B, IL4, CSF2)
39. CEBPB is linked to FAM13A
40. CEBPB is linked to MIE; KE1/KE3; AE2 ([Apoptosis], CCL4, CCL2, CXCL8, CCR3, CCL5, CCL11, CCR2, CCL3, [Toll-like receptor signaling])
41. SKIL is linked to IL12B
42. SPP1 is linked to IGF1
43. CCL5 is linked to CCL2
44. CCL2 is linked to (CCR3, CCL11, CCR2)
45. CCL2 -| [Apoptosis]
46. SERPINA1 is linked to ([Chemokine signaling], [Apoptosis], CCL4, CCL2, CXCL8, CCR3, CCL5, CCL11, CCR2, CCL3, [Toll-like receptor signaling])
47. SERPINA1 is linked to ([Differentiation Pathway], FGF1, FGF2, EGF, FGF7, HGF, IGF1)
48. SERPINA1 is linked to Serine-type peptidase activity (DPP9)
49. (DSP, OBFC1 (STN1)) is linked to HGF
50. ELMOD2 is linked to Serine-type peptidase activity (DPP9)
51. PLAU is linked to HGF
52. PTX3 is linked to FGF2

Also drawn, without a connecting line: Salivary secretion (MUC5B); Telomere organization (RTEL1, TERC, TERT); Methylation/ chromatin binding (MECP2); ([Oxidative Stress], [Inflammation], [Coagulation disturbances])

Members (64): ELMOD2, RTEL1, CXCL2, SPP1, DPP9, FGF1, CCL4, SMAD7, TERC, CCN2, SFTPA2, PARN, CCL2, SERPINA1, SKIL, TNF, SFTPA1, IL6, EDN1, ELN, CSF3, GREM1, DSP, TERT, MECP2, CXCL8, STN1, CALCA, TGFA, IL13, IL1B, CCR3, CCL5, PDGFA, CCL11, ATP11A, FGF2, CMA1, IL5, EGF, TIMP1, IL12B, BMP7, PDGFB, PTX3, NFE2L2, MMP9, FGF7, MUC5B, CEBPB, CYSLTR2, HMOX1, MMP2, HGF, SFTPC, CCR2, IL4, CSF2, PLAU, FAM13A, CCL3, MT2A, IGF1, TGFB1

Compounds: ROS production

Linked pathways: Chemokine signaling; Matrix metalloproteinases; Collagen producton; Chondrocyte differentiation; Stress fibre assembly; Differentiation Pathway; NRF2 signaling; TGF beta signaling; Cytokines and inflammatory response; Apoptosis; MAPK signaling; Oxidative Stress; Inflammasome activation; NADPH oxidase; Inflammation; Coagulation disturbances; NF-KB; p38 MAPK; Toll-like receptor signaling
Diagram labels: All genes in the network are directly associated with pulmonary fibrosis in the Comparative Toxicogenomics Database (CTD); Additional non-connected genes with direct association to pulmonary fibrosis in the Comparative Toxicogenomics Database (CTD); Legend; Events related to the Adverse Outcome Pathway for pulmonary fibrosis (AOP:173); KE - Key Event; KE1 (KE:1496) - Increased, secretion of proinflammatory and profibrotic mediators; KE2 (KE:1497) - Increased, recruitment of inflammatory cells; - (KE:1498) - Loss of alveolar capillary membrane integrity; KE3 (KE:1499) - Increased, activation of T (T) helper (h) type 2 cells; KE4 (KE:1500) - Increased, fibroblast proliferation and myofibroblast differentiation; KE5 (KE:1501) - Increased, extracellular matrix deposition; AE - Associative Event; AE1 - Increase of reactive oxygen species levels; AE2 - Cellular toxicity, cell death; AE3 - Collagen production; AO - Adverse Outcome; AO (KE:1458) - Pulmonary fibrosis; MIE - Molecular Initiating Event; MIE (KE:1495) - Interaction with the lung resident cell membrane components; Intermediate filament cytoskeleton
Notes on components:
- [Chondrocyte differentiation]: Link to the pathway Endochondrial ossification describing chondrocyte differentiation. Chondrocytes produce and maintain cartilage consisting mainly of collagen and proteoglycans.
- [Stress fibre assembly]: Link to Elastic fibre formation, which describes the dynamic connective tissues such as large arteries and lung parenchyma. The stress fibre assembly related gene ELN is involved in this pathway.
Literature for components:
- [Chondrocyte differentiation]: PMID 8634065
- [Stress fibre assembly]: PMID 18755000
- [Apoptosis]: PMID 22824096
- [Inflammasome activation]: PMID 26926090
- ROS production: PMID 26926090
References:
- Davis AP et al. (2015) The Comparative Toxicogenomics Database's 10th year anniversary: update 2015 http://www.ncbi.nlm.nih.gov/pubmed/25326323. PMID 25326323
- Montojo J et al. (2014) GeneMANIA: Fast gene network construction and function prediction for Cytoscape. http://www.ncbi.nlm.nih.gov/pubmed/25254104. PMID 25254104
- Muir H. (1995) The chondrocyte, architect of cartilage. Biomechanics, structure, function and molecular biology of cartilage matrix macromolecules. Bioessays. 1995 Dec;17(12):1039-48.. PMID 8634065
- Vietti G et al. (2016) Mechanisms of lung fibrosis induced by carbon nanotubes: towards an Adverse Outcome Pathway (AOP). http://www.ncbi.nlm.nih.gov/pubmed/26926090. PMID 26926090
- Naumanen P, Lappalainen P, Hotulainen P (2008) Mechanisms of actin stress fibre assembly J Microsc. 2008 Sep;231(3):446-54. doi: 10.1111/j.1365-2818.2008.02057.x.. PMID 18755000
- Nymark P et al. (2017) A data fusion pipeline for generating and enriching Adverse Outcome Pathway descriptions. Toxicol Sci. PMID 29149350
- Labib S et al. (2016) Nano-risk Science: application of toxicogenomics in an adverse outcome pathway framework for risk assessment of multi-walled carbon nanotubes http://www.ncbi.nlm.nih.gov/pubmed/26979667. PMID 26979667
- Todd NW et al. (2012) Molecular and cellular mechanisms of pulmonary fibrosis. http://www.ncbi.nlm.nih.gov/pubmed/22824096. PMID 22824096